Reaction: UDP-D-glucose + Galactose-1-phosphate uridylyltransferase <-> alpha-D-Glucose 1-phosphate + Enzyme-uridylyl complex (SABIO-RK)

Escherichia coli: UDP-glucose---hexose-1-phosphate uridylyltransferase (EC 2.7.7.12).
  UDP-D-glucose + Galactose-1-phosphate uridylyltransferase => alpha-D-Glucose 1-phosphate + Enzyme-uridylyl complex; pH 8.5, 27 °C; Vmax 1.083e-07 mol/s, Km(UDP-D-glucose) 0.0002 ± 1.6e-05 M, Keq 2.1, Vmax 3e-07 mol/s, Km(alpha-D-Glucose 1-phosphate) 0.000157 ± 7e-06 M, Vmax 3.933e-08 mol/s